ModelSEED model template for fungi

A template lists the reactions a draft metabolic model receives: conditional reactions when a genome encodes the functional roles of a complex, universal and spontaneous reactions always, gap-filling reactions only when needed for growth.

6174 conditional, 2486 gapfilling, 9 spontaneous, 2 universal reactions.

Biomass components: ATP -0.233 (rna); GTP -0.233 (rna); CTP -0.228 (rna); UTP -0.306 (rna); dATP -1 (dna); dGTP -1 (dna); dCTP -1 (dna); TTP -1 (dna); L-Glutamate -0.0744 (protein); Glycine -0.0903 (protein); L-Alanine -0.0992 (protein); L-Lysine -0.0665 (protein); L-Aspartate -0.0476 (protein); L-Arginine -0.0377 (protein); L-Glutamine -0.0744 (protein); L-Serine -0.0704 (protein); L-Methionine -0.0139 (protein); L-Tryptophan -0.0078 (protein); L-Phenylalanine -0.0318 (protein); L-Tyrosine -0.0268 (protein); L-Cysteine -0.0119 (protein); L-Leucine -0.0695 (protein); L-Histidine -0.0208 (protein); L-Proline -0.0357 (protein); L-Asparagine -0.0476 (protein); L-Valine -0.0714 (protein); L-Threonine -0.0546 (protein); L-Isoleucine -0.0476 (protein); ATP -1 (energy); Biomass 1 (other); Protein biosynthesis -1 (other); DNA replication -1 (other); RNA transcription -1 (other); CoA -1 (cofactor); ACP -1 (cofactor); NAD -1 (cofactor); NADP -1 (cofactor); K+ -1 (cofactor); Mg -1 (cofactor); Fe+3 -1 (cofactor); Ca2+ -1 (cofactor); Phosphate -1 (cofactor); Cl- -1 (cofactor); Co2+ -1 (cofactor); Cu2+ -1 (cofactor); FAD -1 (cofactor); Fe+2 -1 (cofactor); Mn2+ -1 (cofactor); Sulfate -1 (cofactor); Zn2+ -1 (cofactor); Pyridoxal phosphate -1 (cofactor); Riboflavin -1 (cofactor); S-Adenosyl-L-methionine -1 (cofactor); 10-Formyltetrahydrofolate -1 (cofactor); Tetrahydrofolate -1 (cofactor); 5-Methyltetrahydrofolate -1 (cofactor); GSH -1 (cofactor); Heme -1 (cofactor); Siroheme -1 (cofactor); Spermidine -1 (cofactor); Putrescine -1 (cofactor); TPP -1 (cofactor); Ubiquinone-8 -1 (cofactor); Ergosterol -1 (lipid); Lanosterol -1 (lipid); Zymosterol -1 (lipid); Fecosterol -1 (lipid); Episterol -1 (lipid); Glycogen -1 (cellwall); TRHL -1 (cellwall)

Reactions by pathway: Acridone alkaloid biosynthesis (3); Aflatoxin biosynthesis (2); Alanine, aspartate and glutamate metabolism (32); Amino Acids and Derivatives (40); Amino sugar and nucleotide sugar metabolism (86); Aminoacyl-tRNA biosynthesis (18); Aminobenzoate degradation (69); Anthocyanin biosynthesis (43); Arachidonic acid metabolism (56); Arginine and proline metabolism (99); Ascorbate and aldarate metabolism (39); Atrazine degradation (21); Benzoate degradation (57); Benzoxazinoid biosynthesis (6); Betalain biosynthesis (5); Biosynthesis of 12-, 14- and 16-membered macrolides (44); Biosynthesis of ansamycins (7); Biosynthesis of siderophore group nonribosomal peptides (4); Biosynthesis of type II polyketide products (18); Biosynthesis of unsaturated fatty acids (32); Biosynthesis of vancomycin group antibiotics (9); Biotin metabolism (9); Bisphenol degradation (11); Brassinosteroid biosynthesis (13); Butanoate metabolism (33); C5-Branched dibasic acid metabolism (18); Caffeine metabolism (34); Caprolactam degradation (20); Carbohydrates (138); Carbon fixation in photosynthetic organisms (10); Carbon fixation pathways in prokaryotes (7); Carotenoid biosynthesis (51); Cell Wall and Capsule (54); Chloroalkane and chloroalkene degradation (16); Chlorocyclohexane and chlorobenzene degradation (60); Citrate cycle (TCA cycle) (7); Clavulanic acid biosynthesis (7); Clustering-based subsystems (64); Cofactors, Vitamins, Prosthetic Groups, Pigments (29); Cyanoamino acid metabolism (24); Cysteine and methionine metabolism (52); D-Alanine metabolism (4); D-Arginine and D-ornithine metabolism (10); D-Glutamine and D-glutamate metabolism (7); DDT degradation (12); Dioxin degradation (19); Diterpenoid biosynthesis (39); Dormancy and Sporulation (1); Drug metabolism - cytochrome P450 (39); Drug metabolism - other enzymes (34); Ether lipid metabolism (26); Ethylbenzene degradation (10); Experimental Subsystems (230); Fatty Acids, Lipids, and Isoprenoids (131); Fatty acid biosynthesis (49); Fatty acid degradation (31); Fatty acid elongation (11); Flavone and flavonol biosynthesis (39); Flavonoid biosynthesis (67); Fluorobenzoate degradation (30); Folate biosynthesis (23); Fructose and mannose metabolism (41); Furfural degradation (1); Galactose metabolism (43); Geraniol degradation (18); Glucosinolate biosynthesis (37); Glutathione metabolism (34); Glycerolipid metabolism (16); Glycerophospholipid metabolism (40); Glycine, serine and threonine metabolism (55); Glycolysis / Gluconeogenesis (20); Glycosphingolipid biosynthesis - ganglio series (13); Glyoxylate and dicarboxylate metabolism (67); Histidine metabolism (38); Indole alkaloid biosynthesis (36); Inositol phosphate metabolism (42); Insect hormone biosynthesis (12); Isoflavonoid biosynthesis (45); Isoquinoline alkaloid biosynthesis (61); Limonene and pinene degradation (22); Linoleic acid metabolism (11); Lipoic acid metabolism (3); Lipopolysaccharide biosynthesis (18); Lysine biosynthesis (21); Lysine degradation (50); Membrane Transport (45); Metabolism of Aromatic Compounds (2); Metabolism of xenobiotics by cytochrome P450 (61); Methane metabolism (57); Miscellaneous (1); Monoterpenoid biosynthesis (37); Motility and Chemotaxis (1); N-Glycan biosynthesis (3); Naphthalene degradation (42); Nicotinate and nicotinamide metabolism (58); Nitrogen Metabolism (13); Nitrogen metabolism (22); Nitrotoluene degradation (17); Novobiocin biosynthesis (12); Nucleosides and Nucleotides (9); One carbon pool by folate (22); Other (3); Other reactions (2892); Pantothenate and CoA biosynthesis (22); Penicillin and cephalosporin biosynthesis (17); Pentose and glucuronate interconversions (63); Pentose phosphate pathway (26); Peptidoglycan biosynthesis (12); Phenylalanine metabolism (56); Phenylalanine, tyrosine and tryptophan biosynthesis (37); Phenylpropanoid biosynthesis (50); Phosphonate and phosphinate metabolism (12); Phosphorus Metabolism (4); Polycyclic aromatic hydrocarbon degradation (46); Polyketide sugar unit biosynthesis (21); Porphyrin and chlorophyll metabolism (85); Potassium metabolism (1); Primary bile acid biosynthesis (39); Propanoate metabolism (43); Protein Metabolism (1); Purine metabolism (136); Puromycin biosynthesis (7); Pyrimidine metabolism (103); Pyruvate metabolism (55); Regulation and Cell signaling (1); Respiration (21); Retinol metabolism (25); Riboflavin metabolism (18); Secondary Metabolism (1); Selenocompound metabolism (9); Sesquiterpenoid and triterpenoid biosynthesis (28); Sphingolipid metabolism (39); Starch and sucrose metabolism (38); Steroid biosynthesis (39); Steroid degradation (4); Steroid hormone biosynthesis (96); Stilbenoid, diarylheptanoid and gingerol biosynthesis (4); Streptomycin biosynthesis (19); Stress Response (56); Styrene degradation (13); Sulfur Metabolism (19); Sulfur metabolism (20); Taurine and hypotaurine metabolism (13); Terpenoid backbone biosynthesis (26); Tetracycline biosynthesis (3); Thiamine metabolism (17); Toluene degradation (29); Transport (657); Tropane, piperidine and pyridine alkaloid biosynthesis (26); Tryptophan metabolism (79); Tyrosine metabolism (88); Ubiquinone and other terpenoid-quinone biosynthesis (40); Valine, leucine and isoleucine biosynthesis (16); Valine, leucine and isoleucine degradation (33); Virulence (23); Vitamin B6 metabolism (36); Xylene degradation (34); Zeatin biosynthesis (23); alpha-Linolenic acid metabolism (26); beta-Alanine metabolism (16)